# thiamine:oxygen 5-oxidoreductase
KEGG reaction R00033

## Equation
Thiamine + Oxygen <=> Hydrogen peroxide + Thiamine aldehyde

## Compounds
  Oxygen (C00007, O2)
  Hydrogen peroxide (C00027, H2O2)
  Thiamine (C00378, C12H17N4OS)
  Thiamine aldehyde (C05856, C12H15N4OS)

## Substrate-product pairs
  Thiamine / Thiamine aldehyde (RC00087)
  Oxygen / Hydrogen peroxide (RC02755)

## Pathways
  Thiamine metabolism (map00730)
  Metabolic pathways (map01100)

## Enzymes
  thiamine oxidase (EC 1.1.3.23)

## Comment
  first step of two-step reaction (see R02132, R00033+R00072)
  subsequently R00072 (without release of thiamine aldehyde from enzyme)
